CDP-diacylglycerol biosynthesis in Brucella melitensis biotype 1 (strain ATCC 23456 / CCUG 17765 / NCTC 10094 / 16M)

Class: Phospholipid metabolism

Sub-pathway: CDP-diacylglycerol from sn-glycerol 3-phosphate
Step 3 of 3: Phosphatidate cytidylyltransferase, gene cdsA (BMEI0828), UniProt Q8YHH2, EC 2.7.7.41
  a 1,2-diacyl-sn-glycero-3-phosphate + CTP + H(+) => a CDP-1,2-diacyl-sn-glycerol + diphosphate [RHEA:16229]
  Location: Cell inner membrane; Multi-pass membrane protein
  Evidence for the pathway: by similarity
